A compound

Properties:
  Formula: C12H22O11
  Exact mass: 342.1162
  Mol weight: 342.30

Reactions:
  Bis-D-fructose 2',1:2,1'-dianhydride + H2O <=> this compound (R03685, EC 4.2.1.179)
  this compound <=> alpha-D-Fructofuranose-beta-D-fructofuranose 2',1:2,3'-dianhydride + H2O (R12927, EC 4.2.1.178)

The compound described above: Inulobiose
KEGG compound C01711
Also called: 1-O-beta-D-Fructo-furanosyl-D-fructose

Comment:
  Same as: G10528

Cross-references:
  CAS: 470-58-6
  PubChem: 4849
  ChEBI: 16751
  NIKKAJI: J12.029D
